Pathway figure: Lipoarabinomannan as a Point-of-Care Assay for Diagnosis of Tuberculosis: How Far Are We to Use It?
Paper: Lipoarabinomannan as a Point-of-Care Assay for Diagnosis of Tuberculosis: How Far Are We to Use It?. Julio Flores, et al. Front Microbiol. 2021;12:638047. PMC8081860, F4
Automatic matches of the figure's words to Homo sapiens gene names (unchecked): TLR2, MYD88, LAT, LCK, MTOR, USP9X, OTUB1, CD3E, CD6, ZAP70
Automatic matches of the figure's words to Mus musculus gene names (unchecked): Tlr2, Myd88, Lat, Lck, Mtor, Usp9x, Otub1, Cd3e, Cd6, Zap70

Caption: LAM-induced regulation of the adaptative immune cells. (A) B cells express TLR-2 that recognizes LAM and activates MyD88-dependent pathway. The TLR-2 signaling cascade activates the PI3K pathway and the MAP kinase (MAPKs) pathway, the latter induces MEK1 and JNK phosphorylation and activation of AP-1. While the PI3K pathway activates NF-kB, both pathways lead to IL-10 production. Moreover, TLR-2/LAM complex induces polyubiquitylation of IKK-γ (subunit of NF-κB essential modulator) by K63 activity and, consequently, the Th1 immune response is affected. (B) The LAM insertion into lipid rafts in T cells blocks the activation process since phosphorylation of lymphocyte-specific protein tyrosine kinase (Lck), linker for activation of T cells (LAT), Zeta-chain-associated protein kinase 70 (ZAP70), CD3-epsilon, and CD3-delta chains is inhibited. LAM also induces low expression of Akt and mTOR, whereas the levels of genes related to anergy in lymphocytes (GRAIL) increases, together limiting the T cell activation. Finally, there are also reports suggesting that LAM induces the limited phosphorylation of zeta chains that sequester endosomal vesicles and favor low expression of Usp9x and Otub1 enzymes, consequently limiting the differentiation to inflammatory phenotypes. The figure was created in BioRender.
